MNXR186274: fenbendazole monooxygenase (4'-hydroxylating)

Reaction: 4'-hydroxyfenbendazole (MNXM1100480) + Flavin (MNXM729101) + H2O (WATER) = fenbendazole (MNXM1100803) + Reduced flavin (MNXM728242) + O2 (MNXM735438)
Not balanced or not checked.
Compounds:
- 4'-hydroxyfenbendazole (MNXM1100480; chebi:140184), C15H13N3O3S, charge 0, SMILES COC(=O)NC1=NC2=C(C=CC(SC3=CC=C(O)C=C3)=C2)N1
- Flavin (MNXM729101; seedM:cpd11630), C12H9N4O2*, charge 0, SMILES [*]N1C2=CC(C)=C(C)C=C2N=C2C(=O)NC(=O)N=C21
- H2O (WATER; mnx:WATER), H2O, charge 0, SMILES [H]O[H]
- fenbendazole (MNXM1100803; chebi:77092), C15H13N3O2S, charge 0, SMILES COC(=O)NC1=NC2=C(C=CC(SC3=CC=CC=C3)=C2)N1
- Reduced flavin (MNXM728242; seedM:cpd21035), C12H11N4O2*, charge 0, SMILES [*]N1C2=CC(C)=C(C)C=C2NC2C(=O)NC(=O)N=C21
- O2 (MNXM735438; chebi:15379), O2, charge 0, SMILES O=O
EC numbers: 1.14.14.75 (fenbendazole monooxygenase (4'-hydroxylating))

The same reaction in each source database:
- ModelSEED rxn45383: O2 + Reduced flavin + fenbendazole = H2O + H+ + Flavin + 4'-hydroxyfenbendazole
